Acr (MGI:MGI:87884)
GO-CAM causal activity model. Organism: Mus musculus.

Annotated activities:
- Acr acts causally upstream of or within binding of sperm to zona pellucida [PMID 15685642]
- Acr acts causally upstream of or within penetration of zona pellucida [PMID 15051954]
- Acr has peptidase activity; occurs in epididymal duct; occurs in sperm [PMID 9041140]
- Acr has peptidase activity; occurs in epididymis; occurs in sperm [PMID 7989357]
- Acr has protein binding; input Zp2 [PMID 11739644]
- Acr has protein binding; input Acrbp [PMID 23426433]
- Acr has protein binding; input Zp3 [PMID 11739644]
Other statements:
- Acr (located in acrosomal vesicle (part of sperm)) [PMID 7798216]